One subsystem of iEcE24377_1341, a genome-scale metabolic model of Escherichia coli O139:H28 str. E24377A: 12 reactions and 13 genes.

1. Glucose 6-phosphate dehydrogenase, EC 1.1.1.363, 1.1.1.49
   D-Glucose 6-phosphate + NADP+ <=> 6-phospho-D-glucono-1,5-lactone + H+ + NADPH  (cytosol)
   Genes: zwf [EcE24377A_2082]

2. 6-phosphogluconolactonase, EC 3.1.1.31
   6-phospho-D-glucono-1,5-lactone + H2O => 6-Phospho-D-gluconate + H+  (cytosol)
   Genes: pgl [EcE24377A_0794]

3. 6-phosphogluconate dehydratase, EC 4.2.1.12
   6-Phospho-D-gluconate => 2-Dehydro-3-deoxy-D-gluconate 6-phosphate + H2O  (cytosol)
   Genes: edd [EcE24377A_2081]

4. 2-dehydro-3-deoxy-phosphogluconate aldolase, EC 4.1.2.14, 4.1.2.55
   2-Dehydro-3-deoxy-D-gluconate 6-phosphate => Glyceraldehyde 3-phosphate + Pyruvate  (cytosol)
   Genes: eda [EcE24377A_2080]

5. Transaldolase, EC 2.2.1.2
   Glyceraldehyde 3-phosphate + Sedoheptulose 7-phosphate <=> D-Erythrose 4-phosphate + D-Fructose 6-phosphate  (cytosol)
   Genes: tal1 [EcE24377A_2742] or tal2 [EcE24377A_0008]

6. Sedoheptulose 1,7-bisphosphate D-glyceraldehyde-3-phosphate-lyase, EC 4.1.2.13
   Sedoheptulose 1,7-bisphosphate <=> Dihydroxyacetone phosphate + D-Erythrose 4-phosphate  (cytosol)
   Genes: fbaA [EcE24377A_3253]

7. Transketolase, EC 2.2.1.1
   D-Erythrose 4-phosphate + D-Xylulose 5-phosphate <=> D-Fructose 6-phosphate + Glyceraldehyde 3-phosphate  (cytosol)
   Genes: tktB [EcE24377A_2743]

8. Transketolase, EC 2.2.1.1
   Alpha-D-Ribose 5-phosphate + D-Xylulose 5-phosphate <=> Glyceraldehyde 3-phosphate + Sedoheptulose 7-phosphate  (cytosol)
   Genes: tktB [EcE24377A_2743]

9. Phosphofructokinase (s7p), EC 2.7.1.11
   ATP + Sedoheptulose 7-phosphate => ADP + H+ + Sedoheptulose 1,7-bisphosphate  (cytosol)
   Genes: pfkA [EcE24377A_4449]

10. Phosphogluconate dehydrogenase, EC 1.1.1.44, 1.1.1.351
   6-Phospho-D-gluconate + NADP+ => CO2 + NADPH + D-Ribulose 5-phosphate  (cytosol)
   Genes: gnd [EcE24377A_2320]

11. Ribulose 5-phosphate 3-epimerase, EC 5.1.3.1
   D-Ribulose 5-phosphate <=> D-Xylulose 5-phosphate  (cytosol)
   Genes: rpe [EcE24377A_3855]

12. Ribose-5-phosphate isomerase, EC 5.3.1.6
   Alpha-D-Ribose 5-phosphate <=> D-Ribulose 5-phosphate  (cytosol)
   Genes: rpiA [EcE24377A_3241] or rpiB

Genes: eda, edd, zwf, fbaA, gnd, pgl, pfkA, rpe, rpiA, rpiB, tal1, tal2, tktB

Subsystem: Pentose Phosphate Pathway